enabled by SWP82 Scer
Organism: Saccharomyces cerevisiae S288C
Type: Gene Ontology causal activity model

Activities:
1. activity of SWP82 [no data found: GO_REF:0000015]
   occurs in: SWI/SNF complex [PMID 16204215]
   part of: chromatin remodeling [PMID 16204215]

Gene products: SWP82